Curated chemical-gene interactions, Comparative Toxicogenomics Database
Organism: Homo sapiens

The compound results in increased expression of mRNA:
- CRYAB, DNAJA1, DNAJB1, DNAJB6, DNAJC3, DNAJC5, DNAJC6, HSF1, HSP90AB1, HSPA1A, HSPA1B, HSPA5, HSPA8, HSPA9, HSPB1, HSPB2, HSPB6, HSPB8, HSPD1, HSPE1, HSPH1, NFE2L2 (PMID 30133257)

The compound results in decreased activity of protein:
- ACHE, BCHE (PMID 22023459)

Compound: N-((5-(3-(1-benzylpiperidin-4-yl)propoxy)-1-methyl-1H-indol-2-yl)methyl)-N-methylprop-2-yn-1-amine (MeSH C570530)
